Pathway interactions and detailed network visualization for the interactions with three apoptosis related pathways for the comparison between HF and LF diet at t = 0
Exploring pathway interactions in insulin resistant mouse liver. Thomas Kelder, et al. BMC Syst Biol. 2011;5:127-127. PMC3169508, F3

Pathway interactions and detailed network visualization for the interactions with three apoptosis related pathways for the comparison between HF and LF diet at t = 0. A: Subgraph of the pathway interaction network, based on incoming interactions to three stress response and apoptosis pathways with the highest in-degree. Pathway nodes with a thick border are significantly enriched (p < 0.05) with differentially expressed genes. B: The protein interactions that compose the interactions between the three apoptosis related pathways and their neighbors in the subgraph as shown in box A (see inset, included interactions are colored orange). Protein nodes have a thick border when their encoding genes are significantly differentially expressed (q < 0.05).

Text mining of the figure suggests these Homo sapiens genes: FAS, PRKCZ, CTRB1, NRAS, MAPK14, TUBB, GSK3B, PRKCH, SOS1, JUP, KRAS, PAK2, CASP7, AKT2, CHUK, IRAK1, MAP3K1, MAPRE1, CEP57, PLK4, MAPKAPK2, PRKAR1A
